# hydroxysteroid 17beta dehydrogenase 13
KEGG ortholog K25787
Symbol: HSD17B13
EC: 1.1.-.-

Functional classification
* KEGG Orthology (KO) > Not Included in Pathway or Brite > Unclassified: metabolism > Enzymes with EC numbers

Genes in model organisms
* Homo sapiens (human): HSD17B13
* Mus musculus (house mouse): Hsd17b13
* Rattus norvegicus (rat): Hsd17b13

References
* Su W et al. Comparative proteomic study reveals 17beta-HSD13 as a pathogenic protein in nonalcoholic fatty liver disease. Proc Natl Acad Sci U S A 111:11437-42 (2014) doi:10.1073/pnas.1410741111
* Adam M et al. Hydroxysteroid (17beta) dehydrogenase 13 deficiency triggers hepatic steatosis and inflammation in mice. FASEB J 32:3434-3447 (2018) doi:10.1096/fj.201700914R
